Caption: GAPDH is a target for dimethyl fumarate. Following activation, innate and adaptive immune cells increase glucose uptake to fuel aerobic glycolysis, an essential step for their activation and effector functions, and GAPDH represents a rate-limiting enzyme in this pathway. Engagement of glycolysis favors the generation of pro-inflammatory immune cell subsets such as M1-polarized macrophages, Th1 and Th17 cells. DMF and MMF both alter the functionality of GAPDH, by inducing succination of Cys-152 in the enzyme active site. This modification inactivates GAPDH, causing a block in glycolysis, an increase in OXPHOS, the development of anti-inflammatory immune cell subsets such as Tregs and M2-polarized macrophages, and an overall inhibition of the inflammatory response. Abbreviations not present in the main text: TCR T-cell receptor, Cys cysteine, 2SC S-(2-succino)cysteine, Mϕ macrophage
Paper: Dimethyl fumarate: targeting glycolysis to treat MS. Stefano Angiari, et al. Cell Res. 2018 Jun;28(6):613-615. PMC5993828, Fig. 1
Pathway figure: GAPDH is a target for dimethyl fumarate
